ptgfr (ZFIN:ZDB-GENE-120919-6)
GO-CAM causal activity model. Organism: Danio rerio.

Annotated activities:
- ptgfr has prostaglandin F receptor activity [direct assay: PMID 23892039]